# Phosphopentomutase (gene DEOB, UniProt C4ZB25, HMDBP12287); also called Phosphodeoxyribomutase

Organism: Agathobacter rectalis ATCC 33656
EC: 5.4.2.7
Specific function: Phosphotransfer between the C1 and C5 carbon atoms of pentose.
Domains: Metalloenzyme (PF01676)

## Pathways
5-phospho-alpha-D-ribose 1-diphosphate biosynthesis; pentose phosphate pathway; Purine metabolism (map00230)

## Associated metabolites
2-Deoxy-D-ribose

## Gene Ontology
Biological process: deoxyribonucleotide catabolic process; 5-phosphoribose 1-diphosphate biosynthetic process; cellular metabolic compound salvage
Cellular component: cytoplasm
Molecular function: magnesium ion binding; manganese ion binding; phosphopentomutase activity

## References
PMID 19321416